Infection and immunity in atherogenesis
Inflammation, Immunity, and Infection in Atherothrombosis: JACC Review Topic of the Week. Peter Libby, et al. J Am Coll Cardiol. 2018 Oct 23;72(17):2071-2081. PMC6196735, F1

The central triangle represents the key cell types of the atheroma: endothelium, smooth muscle, and macrophage foam cells representative of the leukocytes found in plaques. These cells found within the atherosclerotic plaque can produce cytokines, notably interleukin-1 (IL-1), that can contribute to a positive feedback loop as IL-1 can induce its own gene expression in the source cell, an autocrine pathway, or activate neighboring cells through juxtacrine or paracrine pathways. Systemic mediators or these locally produced cytokines can elicit further mediator release from cells in the atheroma producing local echoes of systemic inflammation. The surrounding semicircle of cells represents the lymphocytes that interact with cells within the atheroma and some key mediators by which they can modulate the local inflammatory and immune response within the plaque. Regulatory T cells (Treg) elaborate transforming growth factor beta (TGF-b), a mediator that exerts anti-inflammatory and pro-fibrotic actions on many cell types. The Th2 lymphocytes can mute inflammatory responses and promote resolution or healing responses through the elaboration of interleukin-10 and interleukin-4. Th1 lymphocytes can release interferon gamma (IFN-g) that can potently produce pro-atherogenic functions of the three major cell types depicted in the arterial plaque. The induction of class II major histocompatibility molecules on the surface of antigen-presenting cells in the plaque such as the macrophage can in turn enhance their ability to stimulate the afferent limb of the adaptive immune response. Th17 cells elaborate IL-17, which has mixed effects on atheromata, perhaps promoting inflammation but also augmenting fibrosis. B lymphocytes can also modulate atherosclerosis. B1 cells (not depicted here) can secrete natural IgM antibodies that appear atheroprotective. Many such natural antibodies recognize epitopes associated with modified lipoproteins. B2 cells can elaborate cytokines and IgG antibody that can stimulate atherogenesis, based on observations in mice. CD8 lymphocytes can kill virally infected cells including those in the atheroma releasing DAMPs that can augment inflammatory activation of many cells types through engagement of TLRs. Microorganisms themselves, as depicted by the bacillus in the diagram, can provide PAMPs such as lipopolysaccharide or peptidoglycans that activate cells in the atherosclerotic plaque through engagement of TLRs. This complex network involves interactions between innate immune pathways and both humoral and cellular adaptive immunity.

Candidate Homo sapiens genes, from OCR of the figure and alias matching: CD8B, CACNA1E, IL1B, IRF6, IL10, IL1A, NELFCD, IL4, TGFB1, CD8A, IL17A, TGFB3, TGFB2
